MNXR148676: acylglycerone-phosphate reductase

Reaction: NADP(+) (MNXM5) + a 1-O-alkyl-sn-glycero-3-phosphate (MNXM730104) = NADPH (MNXM738702) + a 1-O-alkylglycerone 3-phosphate (MNXM741068)
Not balanced or not checked.
Compounds:
- NADP(+) (MNXM5; chebi:58349), C21H25N7O17P3, charge -3, SMILES NC(=O)C1=CC=C[N+]([C@@H]2O[C@H](COP(=O)([O-])OP(=O)([O-])OC[C@H]3O[C@@H](N4C=NC5=C4N=CN=C5N)[C@H](OP(=O)([O-])[O-])[C@@H]3O)[C@@H](O)[C@H]2O)=C1
- a 1-O-alkyl-sn-glycero-3-phosphate (MNXM730104; chebi:58014), C3H6O6P*, charge -2, SMILES [*]OC[C@@H](O)COP(=O)([O-])[O-]
- NADPH (MNXM738702; chebi:57783), C21H26N7O17P3, charge -4, SMILES NC(=O)C1=CN([C@@H]2O[C@H](COP(=O)([O-])OP(=O)([O-])OC[C@H]3O[C@@H](N4C=NC5=C4N=CN=C5N)[C@H](OP(=O)([O-])[O-])[C@@H]3O)[C@@H](O)[C@H]2O)C=CC1
- a 1-O-alkylglycerone 3-phosphate (MNXM741068; chebi:73315), C3H4O6P*, charge -2, SMILES [*]OCC(=O)COP(=O)([O-])[O-]
EC numbers: 1.1.1.101 (acylglycerone-phosphate reductase)

The same reaction in each source database:
- KEGG R04360: 1-Alkyl-sn-glycero-3-phosphate + NADP+ <=> O-Alkylglycerone phosphate + NADPH + H+
- Rhea 36175: a 1-O-alkylglycerone 3-phosphate + NADPH + H(+) = a 1-O-alkyl-sn-glycero-3-phosphate + NADP(+)
